Relations of Homo sapiens ELMO1 in PhosphoSitePlus, through Pathway Commons

ELMO1 has its phosphorylation controlled by AXL [PMID 15592455, 15952790, 19605366, 20562096, 25332238, 26205662]; HCK [PMID 15592455, 15952790, 18662984, 24928514, 25332238, 26205662]; SRC [PMID 15592455, 15952790, 19605366, 20562096, 25332238, 26205662].